Carbohydrate degradation in Mycoplasmoides pneumoniae (strain ATCC 29342 / M129 / Subtype 1) (Mycoplasma pneumoniae)

Class: Carbohydrate degradation

Member: Ribulose-phosphate 3-epimerase, gene rpe (MPN_251), UniProt P75522, EC 5.1.3.1
  D-ribulose 5-phosphate = D-xylulose 5-phosphate [RHEA:13677]
  Cofactors: a divalent metal cation
  Function: Catalyzes the reversible epimerization of D-ribulose 5-phosphate to D-xylulose 5-phosphate.
  Evidence for the pathway: by sequence model
